Reaction catalysed:
- Hydrolyzes the peptide bond -P2-(S-farnesyl or geranylgeranyl)C-P1'-P2'-P3'-COOH where P1' and P2' are amino acids with aliphatic sidechains and P3' is any C-terminal residue

Swiss-Prot proteins (10 in 10 organisms):
- Arabidopsis thaliana (Mouse-ear cress): FACE2 (Q8GW19)
- Bos taurus (Bovine): RCE1 (A6H7A0)
- Caenorhabditis elegans: fce-2 (G5EEP3)
- Drosophila melanogaster (Fruit fly): Sras (Q9U1H8)
- Homo sapiens (Human): RCE1 (Q9Y256)
- Methanococcus maripaludis (strain DSM 14266 / JCM 13030 / NBRC 101832 / S2 / LL): rce1 (Q6LZY8)
- Mus musculus (Mouse): Rce1 (P57791)
- Rattus norvegicus (Rat): Rce1 (B0BMW8)
- Saccharomyces cerevisiae (strain ATCC 204508 / S288c) (Baker's yeast): RCE1 (Q03530)
- Schizosaccharomyces pombe (strain 972 / ATCC 24843) (Fission yeast): SPAC1687.02 (O94448)

This is EC 3.4.26.1, intramembrane prenyl-peptidase Rce1.
Other names: CaaX prenyl protease 2; prenyl protein-specific endoprotease 2
Class: Hydrolases (EC 3.-.-.-) > Acting on peptide bonds (peptidases) (EC 3.4.-.-) > Glutamic endopeptidases (EC 3.4.26.-)
Comments:
- The cleavage site motif is typically referred to as CaaX, where the letter a represents any amino acid, rather than alanine, and X represents the C-terminal amino acid of the target protein.
- The enzyme has been found in the yeast Saccharomyces cerevisiae and homologs exist in humans and several other species.
- Although the cleavage site is similar to that of the metallo-peptidase EC 3.4.24.84, there appear to be specificity differences in the proteins hydrolyzed by these two enzymes, with amino-acid substitution studies indicating activity of the yeast enzyme toward substrates with a hydrophilic residue at (P1') that are not hydrolyzed by EC 3.4.24.84.
